Module: Proline biosynthesis, glutamate => proline
KEGG module M00015
Class: Pathway modules > Amino acid metabolism > Arginine and proline metabolism

Reaction steps:
1) L-Glutamate => L-Glutamyl 5-phosphate. ATP + L-Glutamate <=> ADP + L-Glutamyl 5-phosphate (R00239, EC 2.7.2.11); catalysed by glutamate 5-kinase (proB, K00931), delta-1-pyrroline-5-carboxylate synthetase (ALDH18A1, P5CS, K12657). Genes: human ALDH18A1; budding yeast PRO1, YHR033W; Arabidopsis P5CS1, P5CS2; E. coli proB.
2) L-Glutamyl 5-phosphate => L-Glutamate 5-semialdehyde. L-Glutamate 5-semialdehyde + Orthophosphate + NADP+ <=> L-Glutamyl 5-phosphate + NADPH + H+ (R03313, EC 1.2.1.41); catalysed by glutamate-5-semialdehyde dehydrogenase (proA, K00147), delta-1-pyrroline-5-carboxylate synthetase (ALDH18A1, P5CS, K12657). Genes: human ALDH18A1; budding yeast PRO2; Arabidopsis P5CS1, P5CS2; E. coli proA.
3) L-Glutamate 5-semialdehyde => (S)-1-Pyrroline-5-carboxylate. L-Glutamate 5-semialdehyde <=> (S)-1-Pyrroline-5-carboxylate + H2O (R03314).
4) (S)-1-Pyrroline-5-carboxylate => L-Proline. L-Proline + NADP+ <=> (S)-1-Pyrroline-5-carboxylate + NADPH + H+ (R01251, EC 1.5.1.2); catalysed by pyrroline-5-carboxylate reductase (proC, K00286). Genes: human PYCR2, PYCR1, PYCR3; budding yeast PRO3; Arabidopsis P5CR; E. coli proC.

Required orthologs, block by block:
1) [glutamate 5-kinase (proB, K00931), then glutamate-5-semialdehyde dehydrogenase (proA, K00147)] or delta-1-pyrroline-5-carboxylate synthetase (ALDH18A1, P5CS, K12657)
2) pyrroline-5-carboxylate reductase (proC, K00286)

Logical definition:
((K00931 K00147),K12657) K00286

Organisms with the complete set:
- 8660 genomes: Bacteria 7419, Animals 749, Fungi 187, Plants 173, Archaea 106, Protists 26
- Including Homo sapiens (human), Mus musculus (house mouse), Drosophila melanogaster (fruit fly), Caenorhabditis elegans (nematode), Saccharomyces cerevisiae (budding yeast), Arabidopsis thaliana (thale cress), Escherichia coli K-12 MG1655, Bacillus subtilis subsp. subtilis 168

Pathways:
- Arginine and proline metabolism (map00330)
- Metabolic pathways (map01100)
- Biosynthesis of amino acids (map01230)

References:
- AJ Delauney and DPS Verma. Proline biosynthesis and osmoregulation in plants. Plant J. 4(2):215-223 (1993) doi:10.1046/j.1365-313X.1993.04020215.x
